ARL1 (ADP-ribosylation factor-like 1)
Signalling relations curated in SPIKE. Organism: Homo sapiens.

- Interacts with: CDK5RAP3 (Y2H) [PMID 17145710, 17353931]; RIOK3 (Y2H) [PMID 17145710, 17353931]; ATP6V0D1 (IP) [PMID 16713569]; HLA-B (Y2H) [PMID 17145710]; RAB5IF (Y2H) [PMID 17145710]; BRF2 (Y2H) [PMID 17145710]; PHLDA3 (Y2H) [PMID 17145710]; GSTK1 (Y2H) [PMID 17145710]